Alprazolam
Rattus norvegicus, Comparative Toxicogenomics Database, MeSH D000525

Alprazolam results in decreased expression of mRNA:
- Plcb1 (PMID 12527476)

Alprazolam results in decreased expression of protein:
- Plcb1 (PMID 12527476)

Interactions in context:
- CYP3A23-3A1 protein affects the metabolism of Alprazolam (PMID 12196913)
- Alprazolam inhibits the reaction [TRH protein modified form binds to TRHR protein] (PMID 2845442)

Effects on cell and tissue processes:
- Alprazolam inhibits the reaction [Chlorpyrifos results in increased locomotion involved in locomotory behavior] (PMID 31618664)
